microRNA: hsa-miR-1258
Species: Homo sapiens
Database: miRTarBase
Content: experimentally tested microRNA to target interactions; genes are those of the organism named

Repressed targets with strong evidence (2):
- MRGPRF (MAS related GPR family member F): Immunofluorescence, Luciferase reporter assay, Microarray, qRT-PCR, Western blot (site AUGCACAACUAUGUUUCCUAGCG, AUGCACAACUAUGUUUCGAUGCG); PMID 24554664
- HPSE (heparanase): Immunohistochemistry, In situ hybridization, Luciferase reporter assay, qRT-PCR (site AAAUAAAAUAUACUAGUCCUGACACUG); PMID 21266359

Weak evidence from HITS-CLIP, PMID 19536157 (1):
- RLN1 (relaxin 1)

Weak evidence from HITS-CLIP, PMID 23313552 (1):
NRIP1

Weak evidence from HITS-CLIP, PMID 23706177 (1):
CPM

Weak evidence from HITS-CLIP, PMID 23824327 (3):
- LRIF1 (ligand dependent nuclear receptor interacting factor 1)
- TXNDC16 (thioredoxin domain containing 16)
- ZNF281 (zinc finger protein 281)

Weak evidence from PAR-CLIP, PMID 20371350 (2):
EFEMP2, ZNF322P1

Weak evidence from PAR-CLIP, PMID 21572407 (10):
- E2F8 (E2F transcription factor 8)
- ENPP4 (ectonucleotide pyrophosphatase/phosphodiesterase 4)
- GPR27 (G protein-coupled receptor 27)
- IFNAR2 (interferon alpha and beta receptor subunit 2)
- MYH2 (myosin heavy chain 2)
- POLDIP3 (DNA polymerase delta interacting protein 3)
- RB1 (RB transcriptional corepressor 1)
- RELCH (RAB11 binding and LisH domain, coiled-coil and HEAT repeat containing)
- TRIM2 (tripartite motif containing 2)
- XIAP (X-linked inhibitor of apoptosis)

Weak evidence from PAR-CLIP, PMID 22100165 (2):
ANKRD46 ZNF514

Weak evidence from PAR-CLIP, PMID 23446348 (2):
- KLHL27 (kelch like family member 27)
- NUP50 (nucleoporin 50)

Weak evidence from PAR-CLIP, PMID 23592263 (9):
- FYRD1 (FYRN and FYRC domains INO80 complex interactor 1)
- PACSIN1 (protein kinase C and casein kinase substrate in neurons 1)
- ABHD14B (abhydrolase domain containing 14B)
- AHR (aryl hydrocarbon receptor)
- FEM1C (fem-1 homolog C)
- PHYKPL (5-phosphohydroxy-L-lysine phospho-lyase)
- TMED5 (transmembrane p24 trafficking protein 5)
- SETD5 (SET domain containing 5)
- STARD7 (StAR related lipid transfer domain containing 7)

Weak evidence from PAR-CLIP, PMID 24398324 (1):
- NHLRC3 (NHL repeat containing 3)

Weak evidence from PAR-CLIP, PMID 26701625 (2):
- GLIS2 (GLIS family zinc finger 2)
- MLF2 (myeloid leukemia factor 2)
